RHEA:62348: notoamide E + NADPH + O2 + H(+) = notoamide C + NADP(+) + H2O

Left side:
- notoamide E: CHEBI:145684; formula C26H31N3O3, charge 0; SMILES C=CC(C)(C)c1[nH]c2c3c(ccc2c1C[C@@H]1NC(=O)[C@@H]2CCCN2C1=O)OC(C)(C)C=C3
- NADPH [NADPH(4−)]: CHEBI:57783; formula C21H26N7O17P3, charge -4; SMILES NC(=O)C1=CN([C@@H]2O[C@H](COP(=O)([O-])OP(=O)([O-])OC[C@H]3O[C@@H](n4cnc5c(N)ncnc54)[C@H](OP(=O)([O-])[O-])[C@@H]3O)[C@@H](O)[C@H]2O)C=CC1
- O2 [dioxygen]: CHEBI:15379; formula O2, charge 0; SMILES O=O
- H(+) [hydron]: CHEBI:15378; formula H, charge 1; SMILES [H+]
Right side:
- notoamide C: CHEBI:145685; formula C26H31N3O4, charge 0; SMILES C=CC(C)(C)[C@]1(C[C@@H]2NC(=O)[C@@H]3CCCN3C2=O)C(=O)Nc2c1ccc1c2C=CC(C)(C)O1
- NADP(+) [NADP(3−)]: CHEBI:58349; formula C21H25N7O17P3, charge -3; SMILES NC(=O)c1ccc[n+]([C@@H]2O[C@H](COP(=O)([O-])OP(=O)([O-])OC[C@H]3O[C@@H](n4cnc5c(N)ncnc54)[C@H](OP(=O)([O-])[O-])[C@@H]3O)[C@@H](O)[C@H]2O)c1
- H2O [water]: CHEBI:15377; formula H2O, charge 0; SMILES O
Reaction SMILES (left to right): [H][C@@]12CCCN1C(=O)[C@H](CC1=C(C(C)(C)C=C)NC3=C1C=CC1=C3C=CC(C)(C)O1)NC2=O.NC(=O)C1=CN([C@@H]2O[C@H](COP(=O)([O-])OP(=O)([O-])OC[C@H]3O[C@@H](N4C=NC5=C4N=CN=C5N)[C@H](OP(=O)([O-])[O-])[C@@H]3O)[C@@H](O)[C@H]2O)C=CC1.O=O.[H+]>>[H][C@@]12CCCN1C(=O)[C@H](C[C@@]1(C(C)(C)C=C)C(=O)NC3=C1C=CC1=C3C=CC(C)(C)O1)NC2=O.NC(=O)C1=CC=C[N+]([C@@H]2O[C@H](COP(=O)([O-])OP(=O)([O-])OC[C@H]3O[C@@H](N4C=NC5=C4N=CN=C5N)[C@H](OP(=O)([O-])[O-])[C@@H]3O)[C@@H](O)[C@H]2O)=C1.[H]O[H]
Status: approved, chemically balanced.
Cross-references: MetaCyc RXN-16110

Enzymes curated in Swiss-Prot (2 proteins, 2 organisms):
- Aspergillus sp. (strain MF297-2): notB, Notoamide E oxidase notB (E1ACP7; physiological direction left-to-right; experimental; PMID:22188465)
- Aspergillus versicolor: notB', Notoamide E oxidase notB' (L7WME6; physiological direction left-to-right; by similarity)

Literature: PMID:22188465
